Methoxychlor
Oryctolagus cuniculus, Comparative Toxicogenomics Database, MeSH D008731

Interactions in context:
- Methoxychlor inhibits the reaction [Estradiol binds to ESR1 protein] (PMID 9171990)
